A mathematical model

Component input_values
  values: VEC = 14.8548 litre, PPD = 4.4805e-06 gram per minute, RVS = 2.77751 mmHg minute per L, DFP = -4.078e-07 L per minute, VPF = 0.0123238 litre, BFN = 2.79521 L per minute, PVS = 3.71612 mmHg

This is Guyton Model: Capillary Dynamics (CellML model, repository ModelEngineering/ExplorerSB).

Publication: PMID 4334846

This is a CellML 1.1 version of the Capillary Dynamics Module of the Guyton Circulation model. To run, click on "Solve using OpenCell" and all dependent files and components will be imported. To run offline, please download all files from the workspace into the same directory and open "cap_dynamics_parent.cellml" in OpenCell.
This CellML model has been validated. Due to the differences between procedural code (in this case C-code) and declarative languages (CellML), some aspects of the original model were not able to be encapsulated by the CellML model (such as the damping of variables). This may effect the transient behaviour of the model, however the steady-state behaviour would remain the same. The equations in this file and the steady-state output from the model conform to the results from the MODSIM program.
Arthur Guyton (1919-2003) was an American physiologist who became famous for his 1950s experiments in which he studied the physiology of cardiac output and its relationship with the peripheral circulation. The results of these experiments challenged the conventional wisdom that it was the heart itself that controlled cardiac output. Instead Guyton demonstrated that it was the need of the body tissues for oxygen which was the real regulator of cardiac output. The "Guyton Curves" describe the relationship between right atrial pressures and cardiac output, and they form a foundation for understanding the physiology of circulation.
The Guyton model of fluid, electrolyte, and circulatory regulation is an extensive mathematical model of human circulatory physiology, capable of simulating a variety of experimental conditions, and contains a number of linked subsystems relating to circulation and its neuroendocrine control.
This is a CellML translation of the Guyton model of the regulation of the circulatory system. The complete model consists of separate modules each of which characterise a separate physiological subsystems. The Circulation Dynamics is the primary system, to which other modules/blocks are connected. The other modules characterise the dynamics of the kidney, electrolytes and cell water, thirst and drinking, hormone regulation, autonomic regulation, cardiovascular system etc, and these feedback on the central circulation model. The CellML code in these modules is based on the C code from the programme C-MODSIM created by Dr Jean-Pierre Montani.
This particular CellML model describes the the movement of fluid and protein through the capillary membrane. It also calculates the volumes of fluid in the free fluid space of the interstitium and in the gel fluid space. It calculates the pressures in both of these fluids as well as the so-called solid tissue pressure caused by the compression of solid elements against other portions of the interstitium. In addition, the quantities of proteins and their concentrations in both the free fluid and the gel fluid are calculated. And, finally, the flow of both fluid and proteins in the lymph system are computed, as well as the overall body protein balance.
There are several publications referring to the Guyton model. One of these papers is cited below:
Circulation: Overall Regulation, A.C. Guyton, T.G. Coleman, and H.J. Granger, 1972, Annual Review of Physiology , 34, 13-44. PubMed ID: 4334846